cyanate(in) = cyanate(out)
Rhea reaction RHEA:29231

Left side:
- cyanate (inside): CHEBI:29195; formula CNO, charge -1; SMILES N#C[O-]
Right side:
- cyanate (outside): CHEBI:29195; formula CNO, charge -1; SMILES N#C[O-]
Reaction SMILES (left to right): N#C[O-]>>N#C[O-]
Status: approved, transport across a membrane, chemically balanced.
Cross-references: EcoCyc TRANS-RXN-14; MetaCyc TRANS-RXN-14
